L-arginine biosynthesis in Limnospira platensis (strain NIES-39 / UTEX 3086 / IAM M-135) (Arthrospira platensis)

Class: Amino-acid biosynthesis

Sub-pathway: L-arginine from L-ornithine and carbamoyl phosphate
Step 3 of 3: Argininosuccinate lyase, gene argH, UniProt P0DXD4, EC 4.3.2.1
  2-(N(omega)-L-arginino)succinate => fumarate + L-arginine [RHEA:24020] PMID:35583703
  Regulation: Strongly inhibited by L-arginine (PubMed:35583703). Inhibitory effects are lowered at pH 7.0 compared to those at pH 8.0 (PubMed:35583703). At 37 degrees Celsius and pH 7.5, activity decreases to 73% and 31% in the presence of 1 mM and 10 mM arginine, respectively (PubMed:35583703). Activity also decreases to 84%, 93%, 82% and 85% in the presence of 10 mM sodium citrate, citrulline, aspartate and glutamate, respectively (PubMed:35583703). Activity decreases to 96% in presence of 1 mM L-lysine (PubMed:35583703).
  Location: Cytoplasm
  Function: Catalyzes the last step of arginine biosynthesis, the conversion of argininosuccinate into L-arginine and fumarate.
  Evidence for the pathway: by sequence model
